MiRNA-assisted targeted therapy
MiRNA-Based Therapies for Lung Cancer: Opportunities and Challenges?. Han Yang, et al. Biomolecules. 2023 Jun;13(6). PMC10295928, F5

MiRNA-assisted targeted therapy. The mechanisms of targeted therapy resistance in tumors: (A) Alterations in EGFR signaling pathways; (B) Activation of aberrant bypass pathways—HER2 amplification and aberrant IGF-1R activation; (C) Downstream pathway activation—RAS/RAF/MEK/ERK and PI3K/AKT/mTOR; (D) Histological/phenotypic transformation—SCLC and EMT. MiRNAs can cause or reverse targeted therapy resistance through the mechanisms described above

Text mining of the figure suggests these Homo sapiens genes: MIR4728, EGFR, IGF1R, IGF2, HDAC2, ESR1, IRS1, KRAS, ZEB1, RHEB, MTOR, HGF, CD44, AXL, MUC1, SPP1, SHH
